Macrophage in kidney
The multifaceted role of macrophages in kidney physiology and diseases. Yiqi Ma, et al. Front Immunol. 2025;16(NA). PMC12490994, F1

Macrophage in kidney. Kidney macrophages play essential roles in kidney development, kidney functional maintenance, immune surveillance, injury, repair, fibrosis. During development, they promote ureteric bud branching and tubulogenesis, thereby facilitating nephron formation and vascular development. In the adult kidney, macrophages express highly MAOA, Npy1r and SLC6A2 to maintain Na+ reabsorption, renin release, and renal blood flow by supporting the structural and functional integrity of sympathetic nerve fibers. In addition, they contribute to phosphate reabsorption and the preservation of tubular integrity and function through particle removal. When immune surveillance fails, tumor-associated macrophages (TAMs) contribute to the remodeling of the tumor microenvironment that promotes disease progression; meanwhile, kidney macrophages, influenced by factors such as immune complexes and Escherichia coli, can elicit excessive inflammatory responses. Injured renal cells (tubular epithelial cells, endothelial cells, podocytes, and mesangial cells) recruit circulating macrophages via the CCL2/CCR2 axis. These injured cells released DAMPs, PAMPs, and cytokines activate both infiltrating and resident macrophages through TNF-TNFR2, cGAS-STING, and NLRP3 inducing a proinflammatory phenotype (MHC II+, CD16+, CD32+, CD80+, CD86+, SPP1+) that secretes TNF-α, Mincle, and ROS to promote AKI. Alternatively, macrophages may polarize via TGF-β–Smad, Wnt5a–Tap–YAP, and β-catenin–Foxo1 pathways into a reparative/fibrotic phenotype (ARG1+, CD206+, TGF-β+), releasing TGF-β, MMPs, and TIMPs to drive CKD, or IL-22, VEGF, EVs, lipoxins, resolvins, and SPMs to support tissue repair. Npy1r, Neuropeptide Y receptor type 1; MAOA, Monoamine Oxidase A; SLC6A2, solute carrier family 6 member 2; TAMs, tumor-associated macrophages; CCL2, The C-C motif chemokine ligand 2; CCR2, C-C chemokine receptor type 2; TNF, Th1-derived cytokines such as tumor necrosis factor; TNFR2, tumor necrosis factor receptor 2; cGAS, cyclic GMP-AMP synthase; STING, stimulator of interferon genes; NLRP3, NOD-like receptor family pyrin domain containing 3; MHC class II, major histocompatibility complex; SPP1, secreted phosphoprotein 1; TGF-β, transforming growth factor-β; Smad, Suppressor of Mothers Against Decapentaplegic; Wnt5a, Wnt family member 5A; Yap, Yes-associated protein; Taz, Transcriptional co-activator with PDZ-binding motif; Foxo1, β-catenin/Forkhead box protein O1; Arg1, arginase 1; TNF-α, tumor necrosis factor-α; Mincle, macrophage-inducible C-type lectin; ROS, reactive oxygen species; VEGF, Vascular Endothelial Growth Factor; SPMs, specialized pro-resolving lipid mediators; MMP, matrix metalloproteinase; TIMPs, tissue inhibitors of metalloproteinases

Candidate Homo sapiens genes, from OCR of the figure and alias matching: MAOA, NPY1R, SLC6A2, CCR2, CCL2, NLRP3, ARG1
